Equation: beta-D-fructose 2,6-bisphosphate + H2O = beta-D-fructose 6-phosphate + phosphate
Participants:
- beta-D-fructose 2,6-bisphosphate [β-D-fructofuranose 2,6-bisphosphate(4−)]: CHEBI:58579; formula C6H10O12P2, charge -4; SMILES O=P([O-])([O-])OC[C@H]1O[C@@](CO)(OP(=O)([O-])[O-])[C@@H](O)[C@@H]1O
- H2O [water]: CHEBI:15377; formula H2O, charge 0; SMILES O
- beta-D-fructose 6-phosphate [β-D-fructofuranose 6-phosphate(2−)]: CHEBI:57634; formula C6H11O9P, charge -2; SMILES O=P([O-])([O-])OC[C@H]1O[C@](O)(CO)[C@@H](O)[C@@H]1O
- phosphate [hydrogenphosphate]: CHEBI:43474; formula HO4P, charge -2; SMILES O=P([O-])([O-])O
Reaction SMILES (left to right): O=P([O-])([O-])OC[C@H]1O[C@@](CO)(OP(=O)([O-])[O-])[C@@H](O)[C@@H]1O.[H]O[H]>>O=P([O-])([O-])OC[C@H]1O[C@](O)(CO)[C@@H](O)[C@@H]1O.O=P([O-])([O-])O
Status: approved, chemically balanced.

Enzymes curated in Swiss-Prot (32 proteins, 15 organisms):
- Arabidopsis thaliana (Mouse-ear cress): FKFBP (Q9MB58; experimental; PMID:11672433)
- Bos taurus (Bovine): PFKFB2 (P26285; by similarity); PFKFB1 (P49872; physiological direction left-to-right; by similarity); TIGAR (Q1JQA7; by similarity); PFKFB3 (Q28901; physiological direction left-to-right; experimental; PMID:7733968)
- Homo sapiens (Human): PFKFB2 (O60825; physiological direction left-to-right; experimental; PMID:11069105); PFKFB1 (P16118; physiological direction left-to-right; experimental; PMID:2837207); PFKFB3 (Q16875; physiological direction left-to-right; curator inference; PMID:16316985, PMID:17499765, PMID:22275052); PFKFB4 (Q16877; physiological direction left-to-right; by similarity); TIGAR (Q9NQ88; experimental; PMID:19015259)
- Rattus norvegicus (Rat): Pfkfb3 (O35552; physiological direction left-to-right; by similarity); Pfkfb1 (P07953; physiological direction left-to-right; experimental; PMID:2848802); Pfkfb4 (P25114; physiological direction left-to-right; experimental; PMID:1651918); Pfkfb2 (Q9JJH5; by similarity)
- Aquarana catesbeiana (American bullfrog) (Rana catesbeiana): (Q91309)
- Caenorhabditis elegans: pfkb-1.2 (Q21122)
- Danio rerio (Zebrafish) (Brachydanio rerio): tigara (Q29RA5; by similarity); tigarb (Q7ZVE3; by similarity)
- Gallus gallus (Chicken): (Q91348)
- Macaca fascicularis (Crab-eating macaque) (Cynomolgus monkey): PFKFB4 (Q4R8B6; physiological direction left-to-right; by similarity)
- Mus musculus (Mouse): Pfkfb2 (P70265; by similarity); Pfkfb1 (P70266; physiological direction left-to-right; by similarity); Pfkfb4 (Q6DTY7; physiological direction left-to-right; by similarity); Tigar (Q8BZA9; by similarity)
- Pongo abelii (Sumatran orangutan) (Pongo pygmaeus abelii): PFKFB2 (Q5NVT1; by similarity); PFKFB3 (Q5R9C1; physiological direction left-to-right; by similarity)
- Saccharomyces cerevisiae (strain ATCC 204508 / S288c) (Baker's yeast): FBP26 (P32604; physiological direction left-to-right; curator inference; PMID:1322693, PMID:2825652, PMID:2831055); YLR345W (Q06137)
- Schizosaccharomyces pombe (strain 972 / ATCC 24843) (Fission yeast): SPAC732.02c (Q9URZ7); SPAC144.17c (Q9UTK9)
- Xenopus laevis (African clawed frog): tigar (Q4V7R0; by similarity)
- Xenopus tropicalis (Western clawed frog) (Silurana tropicalis): tigar (B1WAX6; by similarity)

Literature: PMID:15170386, PMID:11123954, PMID:10933792, PMID:11439102, PMID:19015259, PMID:12482582, PMID:11672433

Enzyme classification: EC 3.1.3.46, fructose-2,6-bisphosphate 2-phosphatase
Gene Ontology function: GO:0004331 fructose-2,6-bisphosphate 2-phosphatase activity
Cross-references: MetaCyc 3.1.3.46-RXN; Reactome R-HSA-5628905.7; Reactome R-HSA-70262.5; KEGG R00763
Rhea entry RHEA:17289.
